FOSB: pathway-derived functional interactions
Reactome functional interaction network. Organism: Homo sapiens.

- FOSB acts on [expression control] CCL5.
- FOSB is acted on by [expression control, same reaction] SRF.
- FOSB is functionally linked, without direction, to [same complex, same reaction, shared input] ESR1.
- FOSB is functionally linked, without direction, to [same complex, shared input] JUN, JUNB, JUND, MAFG, RAD21, SMC1A, SMC3, STAG1, STAG2.
- FOSB is functionally linked, without direction, to [same reaction] CREB1, EGR1, EGR2, EGR3, EP300, H2AC6, H3-3A, H3C1, H3C15, H4C1, MEF2D, NCOA3.